Reaction: D-alanine + a peptidoglycan with D,D cross-links (Enterococcus faecium) = a peptidoglycan internal segment (E. faecium, tetrapeptide) + a nascent peptidoglycan (E. faeciums)
Not balanced or not checked.
Compounds:
- D-alanine (MNXM1105731; chebi:57416), C3H7NO2, charge 0, SMILES C[C@@H]([NH3+])C(=O)[O-]
- a peptidoglycan with D,D cross-links (Enterococcus faecium) (MNXM15408; metacycM:CPD-12311), C224H367N43O86P2*3, charge -1, SMILES [*]O[C@@H]1O[C@H](CO)[C@@H](O[C@@H]2O[C@H](CO)[C@@H](O[C@@H]3O[C@H](CO)[C@@H](O[C@@H]4O[C@H](CO)[C@@H](O[*])[C@H](O)[C@H]4NC(C)=O)[C@H](O[C@H](C)C(=O)NC(C)C(=O)N[C@H](CCC(=O)N[C@H](CCCCNC(=O)C[C@@H]([NH3+])C(=O)NC(=O)[C@H](C)NC(=O)[C@@H](CCCCNC(=O)C[C@@H]([NH3+])C(N)=O)NC(=O)CC[C@@H](NC(=O)C(C)NC(=O)[C@@H](C)O[C@@H]4[C@@H](NC(C)=O)[C@H](O[C@H]5[C@H](O)[C@@H](NC(C)=O)[C@H](O[C@H]6[C@H](O[C@H](C)C(=O)NC(C)C(=O)N[C@H](CCC(=O)N[C@H](CCCCNC(=O)C[C@@H]([NH3+])C(N)=O)C(=O)N[C@@H](C)C(=O)N[C@@H](C)C(=O)[O-])C(N)=O)[C@@H](NC(C)=O)[C@@H](OP(=O)([O-])OP(=O)([O-])OC/C=C(/C)CC/C=C(/C)CC/C=C(/C)CC/C=C(/C)CC/C=C(/C)CC/C=C(/C)CC/C=C(/C)CC/C=C(/C)CC/C=C(\C)CC/C=C(\C)CCC=C(C)C)O[C@@H]6CO)O[C@@H]5CO)O[C@H](CO)[C@H]4O[C@@H]4O[C@H](CO)[C@@H](O[*])[C@H](O)[C@H]4NC(C)=O)C(N)=O)C(=O)N[C@@H](C)C(=O)N[C@@H](C)C(=O)[O-])C(N)=O)[C@H]3NC(C)=O)[C@H](O)[C@H]2NC(C)=O)[C@H](O[C@H](C)C(=O)NC(C)C(=O)N[C@H](CCC(=O)N[C@H](CCCCNC(=O)C[C@@H]([NH3+])C(N)=O)C(=O)N[C@@H](C)C(=O)N[C@@H](C)C(=O)[O-])C(N)=O)[C@H]1NC(C)=O
- a peptidoglycan internal segment (E. faecium, tetrapeptide) (MNXM1562745; metacycM:CPD-24786), C86H142N22O41*2, charge 0, SMILES [*]O[C@@H]1O[C@H](CO)[C@@H](O[C@@H]2O[C@H](CO)[C@@H](O[C@@H]3O[C@H](CO)[C@@H](O[C@@H]4O[C@H](CO)[C@@H](O[*])[C@H](O)[C@H]4NC(C)=O)[C@H](O[C@H](C)C(=O)NC(C)C(=O)N[C@H](CCC(=O)N[C@H](CCCCNC(=O)C[C@@H]([NH3+])C(N)=O)C(=O)N[C@H](C)C(=O)N[C@H](C)C(=O)[O-])C(N)=O)[C@H]3NC(C)=O)[C@H](O)[C@H]2NC(C)=O)[C@H](O[C@H](C)C(=O)NC(C)C(=O)N[C@H](CCC(=O)N[C@H](CCCCNC(=O)C[C@@H]([NH3+])C(N)=O)C(=O)N[C@H](C)C(=O)N[C@H](C)C(=O)[O-])C(N)=O)[C@H]1NC(C)=O
- a nascent peptidoglycan (E. faeciums) (MNXM1562747; metacycM:CPD-24788), C141H231N22O47P2*, charge -2, SMILES [*]O[C@H]1[C@H](O)[C@@H](NC(C)=O)[C@H](O[C@H]2[C@H](O[C@H](C)C(=O)N[C@@H](C)C(=O)N[C@H](CCC(=O)N[C@@H](CCCCNC(=O)C[C@@H]([NH3+])C(N)=O)C(=O)N[C@H](C)C(=O)N[C@H](C)C(=O)[O-])C(N)=O)[C@@H](NC(C)=O)[C@H](O[C@H]3[C@H](O)[C@@H](NC(C)=O)[C@H](O[C@H]4[C@H](O[C@H](C)C(=O)N[C@@H](C)C(=O)N[C@H](CCC(=O)N[C@@H](CCCCNC(=O)C[C@@H]([NH3+])C(N)=O)C(=O)N[C@H](C)C(=O)N[C@H](C)C(=O)[O-])C(N)=O)[C@@H](NC(C)=O)[C@@H](OP(=O)([O-])OP(=O)([O-])OC/C=C(/C)CC/C=C(/C)CC/C=C(/C)CC/C=C(/C)CC/C=C(/C)CC/C=C(/C)CC/C=C(/C)CC/C=C(/C)CC/C=C(\C)CC/C=C(\C)CCC=C(C)C)O[C@@H]4CO)O[C@@H]3CO)O[C@@H]2CO)O[C@@H]1CO

The same reaction in each source database:
- MetaCyc: a nascent peptidoglycan (E. faeciums) + a peptidoglycan internal segment (E. faecium, tetrapeptide) + H+ => a peptidoglycan with D,D cross-links (Enterococcus faecium) + D-alanine

Names: serine-type D-Ala-D-Ala carboxypeptidase
EC numbers: 3.4.16.4 (serine-type D-Ala-D-Ala carboxypeptidase)
Source identifiers: MetaCyc RXN-11351
MetaNetX MNXR196600
